# Copines
Organism: Homo sapiens
Source: HGNC, mainclass

Members (9):
- CPNE1, CPNE2, CPNE3, CPNE4, CPNE5, CPNE6, CPNE7, CPNE8, CPNE9